Organism: Danio rerio (Zebrafish) (Brachydanio rerio)

Sub-pathway: acetoacetate from (S)-3-hydroxy-3-methylglutaryl-CoA
Step 1 of 1: 3-hydroxy-3-methylglutaryl-CoA lyase, cytoplasmic, gene hmgcll1, UniProt A8WG57, EC 4.1.3.4
  (3S)-3-hydroxy-3-methylglutaryl-CoA = acetoacetate + acetyl-CoA [RHEA:24404]
  Cofactors: a divalent metal cation
  Location: Cytoplasm, cytosol. Endoplasmic reticulum membrane; Peripheral membrane protein

Pathway: (S)-3-hydroxy-3-methylglutaryl-CoA degradation (metabolic intermediate metabolism) in Danio rerio (Zebrafish) (Brachydanio rerio).
